Chaseviridae head maturation protease
KEGG ortholog K27766
